# SLC7A5 (solute carrier family 7 member 5)

Organism: Homo sapiens
Source: PhosphoSitePlus regulatory sites

Modified sites with a known effect (3):
- K19 ubiquitylation: AAPAAEEkEEAREKM | function: protein degradation | process: endocytosis, induced | note: PMA-induced endocytosis | PMID 31728037
- K25 ubiquitylation: EKEEAREkMLAAKSA | function: protein degradation | process: endocytosis, induced | note: PMA-induced endocytosis | PMID 31728037
- K30 ubiquitylation: REKMLAAkSADGSAP | function: protein degradation | process: endocytosis, induced | note: PMA-induced endocytosis | PMID 31728037

Protein type: Membrane protein, integral; Membrane protein, multi-pass; Transporter; Transporter, SLC family
UniProt: Q01650
